MCL1
Type: protein
Organism: Homo sapiens
Identifier: Q07820
Protein name: Induced myeloid leukemia cell differentiation protein Mcl-1

Curated causal relations that act on it:
1. LGALS3 (Galectin-3) stabilizes MCL1 (indirect).
  Evidence (PMID 21821001; Homo sapiens, K-562 cell): Our study also showed that a number of K562 cells survived despite the apoptotic stimuli. Within these surviving cells, galectin-3 was upregulated through newly synthesized protein. Notably, inducible galectin-3, which stabilized the pro-survival Bcl-2 family proteins Mcl-1, Bcl-xL, and Bcl-2, was essential for anti-apoptosis. Unpredictably, GSK-3β was critical for inducible galectin-3 expression as well as for cell survival. As summarized in Fig. 4C, we not only found inducible galectin-3 has an anti-apoptotic effect, but we also identified a GSK-3β-regulated mechanism for apoptotic resistance in K562 cells.
2. PRKCH (Protein kinase C eta type) stabilizes MCL1 (indirect).
  Evidence (PMID 28939105; Homo sapiens): The results of our present study show that PKCη positively regulates the anti-apoptotic Bcl-2 family protein Mcl-1 by preventing its degradation via the proteasomal pathway involving Mcl-1 ubiquitin ligase Mule.
3. DYRK1A (Dual specificity tyrosine-phosphorylation-regulated kinase 1A) up-regulates the quantity of MCL1 by phosphorylation at Thr163 (TDGSLPStPPPAEEE), Ser159 (NNTSTDGsLPSTPPP).
  Evidence (PMID 32587776; Homo sapiens): Furthermore, DYRK1A likely directly bound and phosphorylated Mcl-1, thereby enhancing Mcl-1 protein stability and contributing to the development of acquired resistance to Bcl-2 inhibitors. DYRK1A upregulates Mcl-1 expression in NSCLC cells. We demonstrated that DYRK1A suppression by siRNA or harmine decreased the phosphorylation of Mcl-1 at Ser159/Thr163.
4. ERK1/2 (protein family: MAPK3, MAPK1) up-regulates MCL1 by phosphorylation.
  Evidence (PMID 18676833; Homo sapiens, breast cancer cell; inferred from 70% family members): We then showed that erk could phosphorylate mcl-1 at two consensus residues, thr 92 and 163, which is required for the association of mcl-1 and pin1, resulting in stabilization of mcl-1.
5. Gbeta (protein family: GNB5, GNB3, GNB1, GNB2, GNB4) up-regulates MCL1 by phosphorylation.
  Evidence (PMID 18676833; Homo sapiens, breast cancer cell; inferred from 70% family members): We then showed that erk could phosphorylate mcl-1 at two consensus residues, thr 92 and 163, which is required for the association of mcl-1 and pin1, resulting in stabilization of mcl-1.
6. MAPK1 (Mitogen-activated protein kinase 1) up-regulates MCL1 by phosphorylation at Thr163 (TDGSLPStPPPAEEE).
  Evidence (PMID 18676833; Homo sapiens): We found that jnk phosphorylated ser-121 and thr-163 of mcl-1 in response to stimulation with h(2)o(2) and that transfection of unphosphorylatable mcl-1 resulted in an enhanced anti-apoptotic activity in response to stimulation with h(2)o(2). Jnk-dependent phosphorylation and thus inactivation of mcl-1 may be one of the mechanisms through which oxidative stress induces cellular damage.
  Evidence (PMID 12223490; Homo sapiens): We found that jnk phosphorylated ser-121 and thr-163 of mcl-1 in response to stimulation with h(2)o(2) and that transfection of unphosphorylatable mcl-1 resulted in an enhanced anti-apoptotic activity in response to stimulation with h(2)o(2). Jnk-dependent phosphorylation and thus inactivation of mcl-1 may be one of the mechanisms through which oxidative stress induces cellular damage.
7. MAPK3 (Mitogen-activated protein kinase 3) up-regulates MCL1 by phosphorylation at Thr163 (TDGSLPStPPPAEEE).
  Evidence (PMID 18676833; Homo sapiens, breast cancer cell): We then showed that erk could phosphorylate mcl-1 at two consensus residues, thr 92 and 163, which is required for the association of mcl-1 and pin1, resulting in stabilization of mcl-1.
8. MAPK8 (Mitogen-activated protein kinase 8) up-regulates MCL1 by phosphorylation at Thr163 (TDGSLPStPPPAEEE).
  Evidence (PMID 12223490; Homo sapiens): We found that jnk phosphorylated ser-121 and thr-163 of mcl-1 in response to stimulation with h(2)o(2) and that transfection of unphosphorylatable mcl-1 resulted in an enhanced anti-apoptotic activity in response to stimulation with h(2)o(2). Jnk-dependent phosphorylation and thus inactivation of mcl-1 may be one of the mechanisms through which oxidative stress induces cellular damage.
  Evidence (PMID 18676833; Homo sapiens, breast cancer cell): Mcl-1 can be rapidly degraded by certain death-inducing signals, but it is able to be readily induced by diverse survival cytokines such as epidermal growth factor, vascular endothelial growth factor, granulocyt-macrophage colony-stimulating factor, and interleukin 3 through phosphatidy-linositol-3-oh kinase/akt, mek/mapk, or janus-activated kinase/stat signaling cascades
9. DOT1L (Histone-lysine N-methyltransferase, H3 lysine-79 specific) increases the expression of MCL1 by transcriptional regulation (indirect).
  Evidence (PMID 27856324; Homo sapiens): Previously, we found that MLL-AF4 binds to the BCL-2 gene and directly activates it through DOT1L recruitment and increased H3K79me2/3 levels. MLL-AF4 directly controls the active transcription of both BCL-2 and MCL-1 […]. Of all the BCL-2 family members, only BCL-2 and MCL-1 are directly activated by MLL-AF4.
10. TRAF6 (TNF receptor-associated factor 6) up-regulates the activity of MCL1 by ubiquitination.
  Evidence (PMID 25340740; Homo sapiens): TRAF6 likely directly ubiquitinates MCL-1 since purified TRAF6 promoted the ubiquitination of recombinant GST-MCL-1 and co-expression of Tax with TRAF6 further enhanced MCL-1 ubiquitination . Therefore, TRAF6 mediated MCL-1 stabilization appears to be a common mechanism of cell survival usurped by both viral and non viral cancers.
11. NPTX1 (Neuronal pentraxin-1) down-regulates the quantity of MCL1 (indirect).
  Evidence (PMID 31113871; Homo sapiens, MHCC-97 cell, SMMC-7721 cell): We found that the protein levels of BCL2-associated agonist of cell death (BAD) and BCL2-associated X protein (BAX) were increased in NPTX1-overexpressing SMMC-7721 and MHCC-97h cells relative to control cells. In contrast, decreased levels of myeloid cell leukemia sequence 1 (Mcl-1) and B-cell lymphoma-2 (Bcl-2) were found in NPTX1-overexpressing SMMC-7721 and MHCC-97h cells relative to control
12. PSMB8 (Proteasome subunit beta type-8) destabilizes MCL1.
  Evidence (PMID 19443843; Homo sapiens, carotid atherosclerotic plaque): Surprisingly, siRNA knockdown of PSMB8 (LMP7), an 'immunoproteasome' component, reversed IFNγ-induced sensitivity to Fas ligation and prevented Fas/IFNγ-induced degradation of Mcl-1, but did not protect p-Bcl-2 or p-Bcl-XL. Proteasome inhibition markedly increased Mcl-1, p-Bcl-2, and p-Bcl-XL levels after IFNγ treatment
13. BBC3 (Bcl-2-binding component 3, isoforms 1/2) down-regulates MCL1 by binding.
  Evidence (PMID 15694340; Homo sapiens): Only bimbh3 and bbc3 had comparable strong affinities for all the prosurvival proteins. The members that promote cell survival, including mammalian bcl-2, bcl-xl,bcl-w, mcl-1, and a1.
14. N-[4-(2-tert-butylphenyl)sulfonylphenyl]-2,3,4-trihydroxy-5-[(2-propan-2-ylphenyl)methyl]benzamide (chemical) down-regulates MCL1 by chemical inhibition.
  Evidence (Other; Homo sapiens; Selleck)
15. Obatoclax mesylate (chemical) down-regulates the activity of MCL1 by chemical inhibition.
  Evidence (PMID 23515850; in vitro): Obatoclax and its predecessor analogs bind to BCL-2, BCL-XL, BCL-w, BCL-B, BFL-1, and MCL-1 in vitro The ability of obatoclax to inhibit MCL-1 may be particularly important, given that several hematological malignancies appear to depend on this protein for survival, such as acute lymphoblastic leukemia (ALL),44 CLL,44 multiple myeloma,45 and diffuse large B-cell lymphoma (DLBCL)
16. CDK1 (Cyclin-dependent kinase 1) destabilizes MCL1 by phosphorylation at Thr92 (EVPDVTAtPARLLFF); acting in CyclinB/CDK1.
  Evidence (PMID 20526282; Homo sapiens): Mcl-1 is phosphorylated at two sites in mitosis, ser64 and thr92. Phosphorylation of thr92 by cyclin-dependent kinase 1 (cdk1)-cyclin b1 initiates degradation of mcl-1 in cells arrested in mitosis by microtubule poisons.
17. CyclinB/CDK1 (complex: CDK1, CCNB1) destabilizes MCL1 by phosphorylation at Thr92 (EVPDVTAtPARLLFF).
  Evidence (PMID 18676833; Homo sapiens): Mcl-1 is phosphorylated at two sites in mitosis, ser64 and thr92. Phosphorylation of thr92 by cyclin-dependent kinase 1 (cdk1)-cyclin b1 initiates degradation of mcl-1 in cells arrested in mitosis by microtubule poisons.
18. GSK3A (Glycogen synthase kinase-3 alpha) destabilizes MCL1 by phosphorylation at Ser159 (NNTSTDGsLPSTPPP).
  Evidence (PMID 16543145; Homo sapiens, HeLa cell): MCL-1 was phosphorylated by GSK-3 at a conserved GSK-3 phosphorylation site (S159). Glycogen Synthase Kinase-3 Regulates Mitochondrial Outer Membrane Permeabilization and Apoptosis by Destabilization of MCL-1. threonine 163, which represents the GSK-3 priming phosphorylation in this protein
19. GSK3B (Glycogen synthase kinase-3 beta) down-regulates MCL1 by phosphorylation at Ser159 (NNTSTDGsLPSTPPP).
  Evidence (PMID 16543145; Homo sapiens): We investigated the role of glycogen synthase kinase-3 (gsk-3), which is inactivated by akt, for its role in the regulation of apoptosis. Upon il-3 withdrawal, protein levels of mcl-1 decreased but were sustained by pharmacological gsk-3, which prevented cytochrome c release and apoptosis. Mcl-1 was phosphorylated by gsk-3 at a conserved gsk-3 phosphorylation site (s159). S159 phosphorylation of mcl-1 was induced by il-3 withdrawal or pi3k inhibition and prevented by akt or gsk-3, and it led to increased ubiquitinylation and degradation of mcl-1.
20. GSK3B (Glycogen synthase kinase-3 beta) destabilizes MCL1 by phosphorylation at Ser159 (NNTSTDGsLPSTPPP).
  Evidence (PMID 16543145; Mus musculus, FL5.12 cell): MCL-1 was phosphorylated by GSK-3 at a conserved GSK-3 phosphorylation site (S159). S159 phosphorylation of MCL-1 was induced by IL-3 withdrawal or PI3K inhibition and prevented by AKT or inhibition of GSK-3, and it led to increased ubiquitinylation and degradation of MCL-1.
21. TRIM17 (E3 ubiquitin-protein ligase TRIM17) destabilizes MCL1 by polyubiquitination.
  Evidence (PMID 22976837; Mus musculus, Neuro-2a cell): Here, we identified Trim17 as a novel E3 ubiquitin-ligase for Mcl-1. Indeed, Trim17 co-immunoprecipitated with Mcl-1. Trim17 ubiquitinated Mcl-1 in vitro. Overexpression of Trim17 decreased the protein level of Mcl-1 in a phosphorylation- and proteasome-dependent manner. Finally, knock down of Trim17 expression reduced both ubiquitination and degradation of Mcl-1 in neurons.
22. HUWE1 (E3 ubiquitin-protein ligase HUWE1) destabilizes MCL1 by ubiquitination.
  Evidence (PMID 28939105; Homo sapiens, MCF-7 cell): Mule was identified as Mcl-1 ubiquitin ligase E3 to promote Mcl-1 degradation via the proteasomal pathway [46]. We found that knockdown of Mule (Fig. 4C) but not β-TRCP or FBXW7 (data not shown) prevented Mcl-1 downregulation caused by PKCη depletion.
23. MARCHF5 (E3 ubiquitin-protein ligase MARCHF5) destabilizes MCL1 by ubiquitination.
  Evidence (PMID 32015503; Homo sapiens): MARCH5 promotes ubiquitination of MCL1 and NOXA. Together, this suggests that degradation of MCL1 by MARCH5 depends on binding to NOXA, but degradation of NOXA may be promoted by additional E3-ligases if MCL1 levels become limited, or can simply no longer be degraded.